Organism: Vibrio cholerae serotype O1 (strain ATCC 39541 / Classical Ogawa 395 / O395)

Sub-pathway: L-ornithine from N(2)-acetyl-L-ornithine (linear)
Step 1 of 1: Acetylornithine deacetylase, gene argE (VC0395_A2221), UniProt A5F4Z7, EC 3.5.1.16
  N(2)-acetyl-L-ornithine + H2O = L-ornithine + acetate [RHEA:15941]
  Cofactors: Zn(2+), Co(2+), glutathione
  Location: Cytoplasm
  Evidence for the pathway: by sequence model

Sub-pathway: L-arginine from L-ornithine and carbamoyl phosphate
Step 2 of 3: Argininosuccinate synthase, gene argG (VC0395_A2218), UniProt A5F4Z4, EC 6.3.4.5
  L-citrulline + L-aspartate + ATP = 2-(N(omega)-L-arginino)succinate + AMP + diphosphate + H(+) [RHEA:10932]
  Location: Cytoplasm
  Evidence for the pathway: by sequence model
Step 3 of 3: Argininosuccinate lyase, gene argH (VC0395_A2217), UniProt A5F4Z3, EC 4.3.2.1
  2-(N(omega)-L-arginino)succinate = fumarate + L-arginine [RHEA:24020]
  Location: Cytoplasm
  Evidence for the pathway: by sequence model

Sub-pathway: N(2)-acetyl-L-ornithine from L-glutamate
Step 2 of 4: Acetylglutamate kinase, gene argB (VC0395_A2219), UniProt A5F4Z5, EC 2.7.2.8
  N-acetyl-L-glutamate + ATP = N-acetyl-L-glutamyl 5-phosphate + ADP [RHEA:14629]
  Location: Cytoplasm
  Function: Catalyzes the ATP-dependent phosphorylation of N-acetyl-L-glutamate.
  Evidence for the pathway: by sequence model

Pathway: L-arginine biosynthesis (amino-acid biosynthesis) in Vibrio cholerae serotype O1 (strain ATCC 39541 / Classical Ogawa 395 / O395).
